Pathway figure: Wnt signalling pathways
Paper: Dysregulated Wnt Signalling in the Alzheimer’s Brain. Nozie D. Aghaizu, et al. Brain Sci. 2020 Dec;10(12):902. PMC7761504, Figure 1
Candidate Homo sapiens genes, from OCR of the figure and alias matching: DKK1, LRP6, LRP5, RYK, VANGL2, APC, CDC42, DAAM1, RHOA, CTNNB1, JUN

Caption: Wnt signalling pathways. Note that emphasis is placed on pathways and components that are of greater relevance in the context of AD. (a) Canonical Wnt signalling pathway, off: In absence of Wnt ligand binding to Frizzled (Fz)-LRP5/6 heterodimeric cell surface receptors, the Axin/APC/CK1α/GSK-3β destruction complex phosphorylates the transcription factor β-catenin, marking it for proteasomal degradation. Endogenous canonical Wnt antagonists (including sFRP and Dkk1) further favour the ‘off’ state. (b) Canonical Wnt signalling pathway, on: Wnt ligand binding to Fz-LRP5/6 recruits the scaffolding protein DVL, which in turn inhibits GSK-3β activity of the destruction complex. β-catenin subsequently accumulates in cytoplasm, allowing it to translocate to the nucleus where it transactivates the TCF/LEF-mediated expression of canonical Wnt target genes. (c) Wnt/planar cell polarity (PCP) pathway: Wnt ligand binding to Fz-ROR/RYK co-receptors recruits DVL, which in turn activates the small GTPases RHOA, RAC, and CDC42. RHOA and RAC conjointly activate JNK, which stimulates Jun transcription factor dependent gene expression via phosphorylation. Furthermore, RHOA, via ROCK, and CDC42 stimulate actin cytoskeleton remodelling.
